Type: synthetic organic

Targets:
AKT serine/threonine kinase 1 [AKT1] (allosteric modulator, negative; pIC50 8.3; human)
AKT serine/threonine kinase 2 [AKT2] (allosteric modulator, negative; pIC50 7.9; human)
AKT serine/threonine kinase 3 [AKT3] (allosteric modulator, negative; pIC50 7.2; human)

Ligand: MK-2206